Compound: (Z)-4-Hydroxyphenylacetaldoxime
KEGG compound C04353
Also called: (Z)-4-Hydroxyphenylacetaldehyde oxime; (Z)-[4-Hydroxyphenylacetaldehyde oxime]

## Properties
  Formula: C8H9NO2
  Exact mass: 151.0633
  Mol weight: 151.16

## Reactions
  (Z)-4-Hydroxyphenylacetaldoxime <=> 4-Hydroxyphenylacetonitrile + H2O (R04306, EC 1.14.14.37)
  (Z)-4-Hydroxyphenylacetaldehyde oxime + Oxygen + NADPH + L-Cysteine + H+ <=> S-(Hydroxyphenylacetothiohydroximoyl)-L-cysteine + NADP+ + 2 H2O (R08659, EC 1.14.-.-)
  (E)-4-Hydroxyphenylacetaldehyde oxime <=> (Z)-4-Hydroxyphenylacetaldehyde oxime (R11442, EC 1.14.14.37)

## Cross-references
  PubChem: 7002
  ChEBI: 15667
  NIKKAJI: J1.208.762D
